1D-myo-inositol hexakisphosphate biosynthesis III (Spirodela polyrrhiza)

Organism: Arabidopsis thaliana
Source: AraCyc 15.0

Reactions in order:
1. D-glucopyranose 6-phosphate => 1D-myo-inositol 3-monophosphate (EC 5.5.1.4; MYO-INOSITOL-1-PHOSPHATE-SYNTHASE-RXN)
   enzyme: inositol-3-phosphate synthase, encoded by AT5G10170.1; evidence: computational
   enzyme: Ins(3)P1 synthase, encoded by AT2G22240.1; evidence: computational, experimental, PMID 18643983
   enzyme: inositol-1-phosphate synthase, encoded by AT4G39800.1; evidence: computational, experimental, PMID 12228386, 18643983
2. myo-inositol + ATP => H+ + 1D-myo-inositol 3-monophosphate + ADP (EC 2.7.1.64; MYO-INOSITOL-1-KINASE-RXN)
   enzyme: inositol 3-kinase, encoded by AT5G58730.1; evidence: computational
3. 1D-myo-inositol 3-monophosphate + ATP => H+ + D-myo-inositol (3,4)-bisphosphate + ADP (RXN-7202)
   no enzyme is linked to this step in the database
   follows step 1
4. D-myo-inositol (3,4)-bisphosphate + ATP => H+ + D-myo-inositol (3,4,6)-trisphosphate + ADP (RXN-7203)
   no enzyme is linked to this step in the database
5. D-myo-inositol (3,4,6)-trisphosphate + ATP => H+ + D-myo-inositol (3,4,5,6)-tetrakisphosphate + ADP (RXN-7204)
   enzyme: inositol tetrakisphosphate 1-kinase, encoded by AT4G08170.2; evidence: experimental, PMID 17698066
   enzyme: inositol-tetrakisphosphate 1-kinase, encoded by AT2G43980.1; evidence: experimental, PMID 17698066
   enzyme: indole-tetrakisphosphate 1-kinase, encoded by AT4G33770.1; evidence: experimental, PMID 17698066
6. D-myo-inositol (3,4,5,6)-tetrakisphosphate + ATP => H+ + D-myo-inositol 1,3,4,5,6-pentakisphosphate + ADP (EC 2.7.1.134; 2.7.1.134-RXN)
   enzyme: inositol-tetrakisphosphate 1-kinase, encoded by AT4G08170.2, AT4G33770.1; evidence: computational, experimental, PMID 17698066
   enzyme: inositol-tetrakisphosphate 1-kinase, encoded by AT2G43980.1; evidence: computational. Note: There is evidence that ITPK4 does not carry out this computationally predicted reaction when the His-tagged recombinant ITPK4 protein is tested in vitro.[PMID 17698066]
   enzyme: inositol-tetrakisphosphate 1-kinase, encoded by AT5G16760.1; evidence: computational
7. D-myo-inositol 1,3,4,5,6-pentakisphosphate + ATP => H+ + phytate + ADP (EC 2.7.1.158; RXN-7163)
   enzyme: inositol-pentakisphosphate 2-kinase, encoded by AT1G59312.1, AT1G58643.1, AT1G22100.1, AT1G59171.1, AT1G58936.1; evidence: computational
   enzyme: polyphosphate 2-kinase, encoded by IPK1 (AT5G42810.1); Km D-myo-inositol 1,3,4,5,6-pentakisphosphate 4.3 µM; evidence: experimental, PMID 16107538. Note: Other kinetic parameters for the recombinant (E.coli) AtIpk1 with respect to Ins(1,3,4,5,6)P5 are: Vmax 0.200 μmol.min^-1.min^-1.mg protein^-1 (see supplementary data of [PMID 16107538]).

Genes (14): MIPS3, MIPS2, MIPS1, Mik, AT4G08170, ITPK4, AT4G33770, ITPK1, AT1G59312, AT1G58643, IPK1, AT1G22100, AT1G59171, AT1G58936

Identifier: PWY-4661
Synonyms: lipid-independent phytic acid biosynthesis; lipid-independent InsP6 biosynthesis; lipid-independent phytate biosynthesis; hexakisphosphate biosynthesis (lipid-independent); phytate biosynthesis
Pathway class: Phytate Biosynthesis
Evidence: experimental
References: PMID 14568069, 2198472, 8660287, 8660286, 16107538

Summary:
General Information: Phytate (phytic acid) is the most abundant myo-inositol phosphate (hexakisphosphate) in plant cells. Phytate serves as a storage form of myo-inositol, phosphate and mineral nutrients for utilization during seed germination and seedling growth. It is deposited within single-membrane storage organelles referred to as protein bodies and is usually present as mixed complexes with minerals (K+, Mg2+, Ca2+, Fe2+, Zn2+) known as phytin [PMID 11590064, 8744268]. Up to 80% of the total seed phosphorus is stored in phytin [PMID 15700415]. Although phytate is found in large quantities in seeds, it is also present in other plant tissues and organs such as pollen, roots, tuber and turions (for review see [PMID 14568069]). The potential of phytate to form very stable complexes with mineral and proteins confers upon this molecule its notorious antinutritional properties. Humans and monogastric animals lack the hydrolytic phytases in their digestive tract. Therefore, the high concentrations of phytate in food grains and its ability to chelate mineral cations compromise mineral absorption. Undigested phytate in animal waste also contributes to eutrophication and environmental phosphorus pollution [PMID 11590064, 11906835]. Currently, little is known of the biosynthesis of phytate. There appears to be several routes of synthesis: a lipid-dependent route which uses Ins(1,4,5)P3 produced from phosphatidylinositol 4,5-biphosphate hydrolysis by phospholipase C, and a lipid-independent route relying on the phosphorylation of myo-inositol or Ins(3)P.

This Pathway in Plants: To date the biosynthesis of phytate following this pathway has only been fully reported in the aquatic monocotyledonous plant Spirodela polyrhiza [PMID 8660287] and differs from that reported in the slime mould Dictyostelium discoideum (which goes via Ins(3,4,5)P3 instead of Ins(3,4,6)P3 in this pathway). The sequence of conversions from Ins(3)P1 to phytate has been evidenced by feeding radiolabeled inositol phosphates to Spirodela polyrhiza. No enzymes are available for this organism. Several enzymes have been characterized in maize where this pathway is likely to occur [PMID 15237968, 12586875, 15918884]. Ins(3)P1 can be obtained from two different routes: the conversion of glucose-6-phosphate or myo-inositol. The first reaction is performed by an Ins(3)P1 synthase (MIPS) [PMID 15237968]. The second reaction is catalyzed by a myo-inositol kinase [PMID 15918884]. The enzymes allowing the conversion of Ins(3)P1 to phytate in this pathway have not been characterized in great detail as yet. However a myo-inositol polyphosphate kinase has been detected in maize which phosphorylates Ins(3,4,5,6)P4. Unfortunately, the exact nature of the kinase activity of this enzyme is not yet know as the reaction product have not been characterized [PMID 12586875].
